LRRC37A9P (Homo sapiens): relations recorded in Comparative Toxicogenomics Database

LRRC37A9P is affected by aristolochic acid A [PMID 33212167].